A glycan

## Properties
* Composition: (MurNAc)1 (D-Ala-D-Ala-A2pm-gamma-D-Glu-Ala)1 (PP-Und)1

The glycan described above: (MurNAc)1 (D-Ala-D-Ala-A2pm-gamma-D-Glu-Ala)1 (PP-Und)1
KEGG glycan G10556

## Comment
* Same as: C05897

## Cross-references
* GlyTouCan: G93554YM
